MNXR104915: Tolbutamide exchange

Reaction: tolbutamide [side 1] = tolbutamide [side 2]
Mass and charge balanced. Transport between compartments.
Compounds:
- tolbutamide (MNXM5310; chebi:27999), C12H18N2O3S, charge 0, SMILES CCCCNC(=O)NS(=O)(=O)C1=CC=C(C)C=C1

The same reaction in each source database:
- BiGG EX_tolbutamide_e (Tolbutamide exchange): Tolbutamide c [model boundary] = Tolbutamide c [extracellular]
- BiGG TOLBUTAMIDEte (Xenobiotic transport): Tolbutamide c [cytosol] = Tolbutamide c [extracellular]
- VMH TOLBUTAMIDEte: tolbutamide [extracellular] => tolbutamide [cytosol]
